GRM8
Organism: Homo sapiens
Protein name: Metabotropic glutamate receptor 8

Ligands in cell-cell communication lists:
1. L-Glutamic acid: listed by MEBOCOST, MetaLinksDB; metabolite receptor; metabolite activation; metabolite binding; score 986; PMID 26537360, 24392270
2. AGT (Angiotensinogen): listed by NicheNet v1; predicted
3. APLN (Apelin): listed by NicheNet v1; predicted
4. C5 (Complement C5): listed by NicheNet v1; predicted
5. CCL19 (C-C motif chemokine 19): listed by NicheNet v1; predicted
6. CCL20 (C-C motif chemokine 20): listed by NicheNet v1; predicted
7. CCL21 (C-C motif chemokine 21): listed by NicheNet v1; predicted
8. CCL25 (C-C motif chemokine 25): listed by NicheNet v1; predicted
9. CCL27 (C-C motif chemokine 27): listed by NicheNet v1; predicted
10. CCL28 (C-C motif chemokine 28): listed by NicheNet v1; predicted
11. CCL5 (C-C motif chemokine 5): listed by NicheNet v1; predicted
12. CORT (Cortistatin): listed by NicheNet v1; predicted
13. CXCL10 (C-X-C motif chemokine 10): listed by NicheNet v1; predicted
14. CXCL11 (C-X-C motif chemokine 11): listed by NicheNet v1; predicted
15. CXCL12 (Stromal cell-derived factor 1): listed by NicheNet v1; predicted
16. CXCL13 (C-X-C motif chemokine 13): listed by NicheNet v1; predicted
17. CXCL16 (C-X-C motif chemokine 16): listed by NicheNet v1; predicted
18. CXCL2 (C-X-C motif chemokine 2): listed by NicheNet v1; predicted
19. CXCL3 (C-X-C motif chemokine 3): listed by NicheNet v1; predicted
20. CXCL5 (C-X-C motif chemokine 5): listed by NicheNet v1; predicted
21. CXCL6 (C-X-C motif chemokine 6): listed by NicheNet v1; predicted
22. CXCL9 (C-X-C motif chemokine 9): listed by NicheNet v1; predicted
23. FCTD: listed by Pavlicev 2017
24. FLNA (Filamin-A): listed by Cellinker (via LIANA)
25. GAL (Galanin peptides): listed by NicheNet v1; predicted
26. GLS (Glutaminase kidney isoform, mitochondrial): listed by Pavlicev 2017
27. GLS+SLC17A6: listed by OmniPath ligrecextra; PMID 24155668, 14612154
28. GLS+SLC17A7: listed by OmniPath ligrecextra; PMID 24155668, 14612154
29. GLS+SLC17A8: listed by OmniPath ligrecextra; PMID 24155668, 14612154
30. GLS+SLC1A1: listed by OmniPath ligrecextra; PMID 24155668, 14612154
31. GLS+SLC1A2: listed by OmniPath ligrecextra; PMID 24155668, 14612154
32. GLS+SLC1A3: listed by OmniPath ligrecextra; PMID 24155668, 14612154
33. GLS+SLC1A6: listed by OmniPath ligrecextra; PMID 24155668, 14612154
34. GLS+SLC1A7: listed by OmniPath ligrecextra; PMID 24155668, 14612154
35. GLS2 (Glutaminase liver isoform, mitochondrial): listed by Pavlicev 2017
36. GLS2+SLC17A6: listed by OmniPath ligrecextra; PMID 24155668, 14612154
37. GLS2+SLC17A7: listed by OmniPath ligrecextra; PMID 24155668, 14612154
38. GLS2+SLC17A8: listed by OmniPath ligrecextra; PMID 24155668, 14612154
39. GLS2+SLC1A1: listed by OmniPath ligrecextra; PMID 24155668, 14612154
40. GLS2+SLC1A2: listed by OmniPath ligrecextra; PMID 24155668, 14612154
41. GLS2+SLC1A3: listed by OmniPath ligrecextra; PMID 24155668, 14612154
42. GLS2+SLC1A6: listed by OmniPath ligrecextra; PMID 24155668, 14612154
43. GLS2+SLC1A7: listed by OmniPath ligrecextra; PMID 24155668, 14612154
44. GLUD1 (Glutamate dehydrogenase 1, mitochondrial): listed by Pavlicev 2017
45. GLUD2 (Glutamate dehydrogenase 2, mitochondrial): listed by Pavlicev 2017
46. Glu (made or released through GLS+SLC17A6+SLC17A7+SLC17A8): listed by NeuronChatDB; Neurotransmitter
47. Glutamate (made or released through SLC17A6+GLS): listed by CellPhoneDB v5; Signaling by Glutamate; ligand-receptor
48. Glutamate (made or released through SLC17A6+GLS2): listed by CellPhoneDB v5; Signaling by Glutamate; ligand-receptor
49. Glutamate (made or released through SLC17A7+GLS): listed by CellPhoneDB v5; Signaling by Glutamate; ligand-receptor
50. Glutamate (made or released through SLC17A7+GLS2): listed by CellPhoneDB v5; Signaling by Glutamate; ligand-receptor
51. Glutamate (made or released through SLC17A8+GLS): listed by CellPhoneDB v5; Signaling by Glutamate; ligand-receptor
52. Glutamate (made or released through SLC17A8+GLS2): listed by CellPhoneDB v5; Signaling by Glutamate; ligand-receptor
53. Glutamate (made or released through SLC1A1+GLS): listed by CellPhoneDB v5; Signaling by Glutamate; ligand-receptor
54. Glutamate (made or released through SLC1A1+GLS2): listed by CellPhoneDB v5; Signaling by Glutamate; ligand-receptor
55. Glutamate (made or released through SLC1A2+GLS): listed by CellPhoneDB v5; Signaling by Glutamate; ligand-receptor
56. Glutamate (made or released through SLC1A2+GLS2): listed by CellPhoneDB v5; Signaling by Glutamate; ligand-receptor
57. Glutamate (made or released through SLC1A3+GLS): listed by CellPhoneDB v5; Signaling by Glutamate; ligand-receptor
58. Glutamate (made or released through SLC1A3+GLS2): listed by CellPhoneDB v5; Signaling by Glutamate; ligand-receptor
59. Glutamate (made or released through SLC1A6+GLS): listed by CellPhoneDB v5; Signaling by Glutamate; ligand-receptor
60. Glutamate (made or released through SLC1A6+GLS2): listed by CellPhoneDB v5; Signaling by Glutamate; ligand-receptor
61. Glutamate (made or released through SLC1A7+GLS): listed by CellPhoneDB v5; Signaling by Glutamate; ligand-receptor
62. Glutamate (made or released through SLC1A7+GLS2): listed by CellPhoneDB v5; Signaling by Glutamate; ligand-receptor
63. INSL5 (Insulin-like peptide INSL5): listed by NicheNet v1; predicted
64. L-Aspartic acid: listed by MetaLinksDB; metabolite activation; score 800
65. L-trans-alpha-Amino-2-carboxycyclopropaneacetic acid: listed by MetaLinksDB; metabolite binding; score 824; score 888
66. NPY (Pro-neuropeptide Y): listed by NicheNet v1; predicted
67. PDYN (Proenkephalin-B): listed by NicheNet v1; predicted
68. PENK (Proenkephalin-A): listed by NicheNet v1; predicted
69. PF4 (Platelet factor 4): listed by NicheNet v1; predicted
70. PMCH (Pro-MCH): listed by NicheNet v1; predicted
71. PNOC (Prepronociceptin): listed by NicheNet v1; predicted
72. POMC (Pro-opiomelanocortin): listed by NicheNet v1; predicted
73. PPBP (Platelet basic protein): listed by NicheNet v1; predicted
74. PPY (Pancreatic polypeptide prohormone): listed by NicheNet v1; predicted
75. PYY (Peptide YY): listed by NicheNet v1; predicted
76. Phosphoserine: listed by MEBOCOST; metabolite receptor
77. RLN3 (Relaxin-3): listed by NicheNet v1; predicted
78. SAA1 (Serum amyloid A-1 protein): listed by NicheNet v1; predicted
79. SLC17A6+GLS: listed by CellChatDB v2; Glutamate signalling; non-protein signaling; PMID 24155668, 14612154
80. SLC17A6+GLS2: listed by CellChatDB v2; Glutamate signalling; non-protein signaling; PMID 24155668, 14612154
81. SLC17A7+GLS: listed by CellChatDB v2; Glutamate signalling; non-protein signaling; PMID 24155668, 14612154
82. SLC17A7+GLS2: listed by CellChatDB v2; Glutamate signalling; non-protein signaling; PMID 24155668, 14612154
83. SLC17A8+GLS: listed by CellChatDB v2; Glutamate signalling; non-protein signaling; PMID 24155668, 14612154
84. SLC17A8+GLS2: listed by CellChatDB v2; Glutamate signalling; non-protein signaling; PMID 24155668, 14612154
85. SLC1A1+GLS: listed by CellChatDB v2; Glutamate signalling; non-protein signaling; PMID 24155668, 14612154
86. SLC1A1+GLS2: listed by CellChatDB v2; Glutamate signalling; non-protein signaling; PMID 24155668, 14612154
87. SLC1A2+GLS: listed by CellChatDB v2; Glutamate signalling; non-protein signaling; PMID 24155668, 14612154
88. SLC1A2+GLS2: listed by CellChatDB v2; Glutamate signalling; non-protein signaling; PMID 24155668, 14612154
89. SLC1A3+GLS: listed by CellChatDB v2; Glutamate signalling; non-protein signaling; PMID 24155668, 14612154
90. SLC1A3+GLS2: listed by CellChatDB v2; Glutamate signalling; non-protein signaling; PMID 24155668, 14612154
91. SLC1A6+GLS: listed by CellChatDB v2; Glutamate signalling; non-protein signaling; PMID 24155668, 14612154
92. SLC1A6+GLS2: listed by CellChatDB v2; Glutamate signalling; non-protein signaling; PMID 24155668, 14612154
93. SLC1A7+GLS: listed by CellChatDB v2; Glutamate signalling; non-protein signaling; PMID 24155668, 14612154
94. SLC1A7+GLS2: listed by CellChatDB v2; Glutamate signalling; non-protein signaling; PMID 24155668, 14612154
95. SST (Somatostatin): listed by NicheNet v1; predicted